Protein: Dnajc5 (DnaJ heat shock protein family (Hsp40) member C5)
Species: Rattus norvegicus
Database: PhosphoSitePlus regulatory sites
Protein type: Vesicle
UniProt: P60905

Modified sites with a known effect (1):
- S10 phosphorylation: DQRQRSLsTSGESLY | process: neural plasticity | protein binding: STX1A (disrupted) | PMID 11604405; 35543445
